Olfr739 (MGI:MGI:3030573)
Organism: Mus musculus
Type: Gene Ontology causal activity model

Annotated activities:
- Or11g24 acts causally upstream of or within G protein-coupled receptor signaling pathway [sequence alignment: PMID 14611657]
- Or11g24 acts causally upstream of or within sensory perception of smell [sequence alignment: PMID 14611657]
- Or11g24 has olfactory receptor activity [sequence alignment: PMID 14611657]
Other statements:
- Or11g24 (located in membrane) [sequence alignment: PMID 14611657]